EC 1.1.1.146: 11beta-hydroxysteroid dehydrogenase (BRENDA) (part 5 of 15)

Aster, S.D.; Graham, D.W.; Kharbanda, D.; Patel, G.; Ponpipom, M.; Santorelli, G.M.; Szymonifka, M.J.; Mundt, S.S.; Shah, K.; Springer, M.S.; Thieringer, R.; Hermanowski-Vosatka, A.; Wright, S.D.; Xiao, J.; Zokian, H.; Balkovec, J.M. Bis-aryl triazoles as selective inhibitors of 11beta-hydroxysteroid dehydrogenase type 1 (2008), Bioorg. Med. Chem. Lett., 18, 2799-2804.
Organisms: Homo sapiens, Mus musculus
IC50: 0.00000098 mM for 3-[4-chloro-2-(trifluoromethyl)phenyl]-4-methyl-5-[2-(trifluoromethyl)phenyl]-4H-1,2,4-triazole [Homo sapiens]; 0.00000098 mM for 4-[5-(2-chlorophenyl)-4-methyl-4H-1,2,4-triazol-3-yl]-1-methyl-1H-indole [Homo sapiens]; 0.00000098 mM for 1-methyl-4-[4-methyl-5-[2-(trifluoromethyl)phenyl]-4H-1,2,4-triazol-3-yl]-1H-indole [Homo sapiens]; 0.000001 mM for 3-(2-bromophenyl)-5-[4-chloro-2-(trifluoromethyl)phenyl]-4-methyl-4H-1,2,4-triazole [Homo sapiens]; 0.000001 mM for 3-(4-butyl-2-methylphenyl)-4-methyl-5-[2-(trifluoromethyl)phenyl]-4H-1,2,4-triazole (IC50 below 0.000001 mM) [Mus musculus, Homo sapiens]; 0.000001 mM for 3-(7-chloro-1-methoxynaphthalen-2-yl)-4-methyl-5-[2-(trifluoromethyl)phenyl]-4H-1,2,4-triazole (IC50 below 0.000001 mM) [Mus musculus, Homo sapiens]; 0.000001 mM for 3-(1-methoxynaphthalen-2-yl)-4-methyl-5-[2-(trifluoromethyl)phenyl]-4H-1,2,4-triazole (IC50 below 0.000001 mM) [Mus musculus, Homo sapiens]; 0.0000012 mM for 4-[5-(2-chlorophenyl)-4-methyl-4H-1,2,4-triazol-3-yl]-1-methyl-1H-indole [Mus musculus]; 0.0000013 mM for 4-methyl-3-[2-(trifluoromethoxy)phenyl]-5-[2-(trifluoromethyl)phenyl]-4H-1,2,4-triazole [Homo sapiens]; 0.0000013 mM for 3-[4-chloro-2-(trifluoromethyl)phenyl]-5-(2,4-dichlorophenyl)-4-methyl-4H-1,2,4-triazole [Homo sapiens]; 0.0000013 mM for 1-methyl-4-[4-methyl-5-[2-(trifluoromethyl)phenyl]-4H-1,2,4-triazol-3-yl]-1H-indole [Mus musculus]; 0.0000014 mM for N-methyl-2-[4-methyl-5-[2-(trifluoromethyl)phenyl]-4H-1,2,4-triazol-3-yl]naphthalen-1-amine [Homo sapiens]; 0.0000019 mM for methyl 2-[5-(7-chloro-1-methoxynaphthalen-2-yl)-4-methyl-4H-1,2,4-triazol-3-yl]benzenesulfinate [Mus musculus, Homo sapiens]; 0.000002 mM for 3-(2-bromophenyl)-5-(2-chlorophenyl)-4-methyl-4H-1,2,4-triazole [Homo sapiens]; 0.0000023 mM for N-methyl-2-[4-methyl-5-[2-(trifluoromethyl)phenyl]-4H-1,2,4-triazol-3-yl]naphthalen-1-amine [Mus musculus]; 0.0000023 mM for 3-(4-chloro-1-methoxynaphthalen-2-yl)-4-methyl-5-[2-(trifluoromethyl)phenyl]-4H-1,2,4-triazole [Mus musculus, Homo sapiens]; 0.0000026 mM for 3-(2-chloro-4-fluorophenyl)-4-methyl-5-[2-(trifluoromethyl)phenyl]-4H-1,2,4-triazole [Homo sapiens]; 0.0000027 mM for 3-(4-chloro-3-methoxynaphthalen-2-yl)-4-methyl-5-[2-(trifluoromethyl)phenyl]-4H-1,2,4-triazole [Homo sapiens]; 0.0000028 mM for 3-(1-fluoronaphthalen-2-yl)-4-methyl-5-[2-(trifluoromethyl)phenyl]-4H-1,2,4-triazole [Mus musculus]; 0.0000029 mM for 3,5-bis(2-chlorophenyl)-4-methyl-4H-1,2,4-triazole [Homo sapiens]; 0.0000029 mM for 4-methyl-3-(4-pentylphenyl)-5-[2-(trifluoromethyl)phenyl]-4H-1,2,4-triazole [Mus musculus]; 0.0000029 mM for 3-(3-chloronaphthalen-2-yl)-4-methyl-5-[2-(trifluoromethyl)phenyl]-4H-1,2,4-triazole [Homo sapiens]; 0.0000031 mM for 3-(2-chlorophenyl)-4-methyl-5-[2-(trifluoromethyl)phenyl]-4H-1,2,4-triazole [Homo sapiens]; 0.0000036 mM for 3-[2,3-bis(trifluoromethyl)phenyl]-4-methyl-5-[2-(trifluoromethyl)phenyl]-4H-1,2,4-triazole [Homo sapiens]; 0.0000039 mM for 4-[4-methyl-5-(1-methyl-1H-indol-4-yl)-4H-1,2,4-triazol-3-yl]phenol [Homo sapiens]; 0.0000043 mM for 3-(1-fluoronaphthalen-2-yl)-4-methyl-5-[2-(trifluoromethyl)phenyl]-4H-1,2,4-triazole [Homo sapiens]; 0.0000045 mM for 4-methyl-3-[2-(trifluoromethoxy)phenyl]-5-[2-(trifluoromethyl)phenyl]-4H-1,2,4-triazole [Mus musculus]; 0.0000046 mM for 4-methyl-3-(2-methylnaphthalen-1-yl)-5-[2-(trifluoromethyl)phenyl]-4H-1,2,4-triazole [Homo sapiens]; 0.0000052 mM for 4-methyl-3-(4-pentylphenyl)-5-[2-(trifluoromethyl)phenyl]-4H-1,2,4-triazole [Homo sapiens]; 0.0000058 mM for 3-(2-chloro-4-fluorophenyl)-5-(2-chlorophenyl)-4-methyl-4H-1,2,4-triazole [Homo sapiens]; 0.0000064 mM for 3-[4-[2-(ethylsulfonyl)ethyl]-2-methylphenyl]-4-methyl-5-[2-(trifluoromethyl)phenyl]-4H-1,2,4-triazole [Mus musculus]; 0.0000066 mM for 4-[4-methyl-5-(1-methyl-1H-indol-4-yl)-4H-1,2,4-triazol-3-yl]phenol [Mus musculus]; 0.0000071 mM for 3-[4-chloro-2-(trifluoromethyl)phenyl]-4-methyl-5-[2-(trifluoromethyl)phenyl]-4H-1,2,4-triazole [Mus musculus]; 0.0000077 mM for 3-(2-chlorophenyl)-4-methyl-5-(4-pentylphenyl)-4H-1,2,4-triazole [Homo sapiens]
IC50: 0.000008 mM for 3-(2-bromophenyl)-5-[4-chloro-2-(trifluoromethyl)phenyl]-4-methyl-4H-1,2,4-triazole [Mus musculus]; 0.0000084 mM for 3-[2-chloro-4-[3-(ethylsulfonyl)propyl]phenyl]-4-methyl-5-[2-(trifluoromethyl)phenyl]-4H-1,2,4-triazole [Mus musculus]; 0.0000086 mM for 3-(2-chlorophenyl)-4-methyl-5-[2-(trifluoromethyl)phenyl]-4H-1,2,4-triazole [Mus musculus]; 0.000009 mM for 4-methyl-3-(7-methylnaphthalen-2-yl)-5-[2-(trifluoromethyl)phenyl]-4H-1,2,4-triazole [Homo sapiens]; 0.0000098 mM for 3-(3-chloronaphthalen-2-yl)-4-methyl-5-[2-(trifluoromethyl)phenyl]-4H-1,2,4-triazole [Mus musculus]; 0.00001 mM for 3-(2-chlorophenyl)-4-methyl-5-(4-pentylphenyl)-4H-1,2,4-triazole [Mus musculus]; 0.00001 mM for 4-methyl-3-(7-methylnaphthalen-2-yl)-5-[2-(trifluoromethyl)phenyl]-4H-1,2,4-triazole [Mus musculus]; 0.000011 mM for 3-[4-chloro-2-(trifluoromethyl)phenyl]-5-(2,4-dichlorophenyl)-4-methyl-4H-1,2,4-triazole [Mus musculus]; 0.000011 mM for 3-[4-[3-(ethylsulfonyl)propyl]-2-methylphenyl]-4-methyl-5-[2-(trifluoromethyl)phenyl]-4H-1,2,4-triazole [Mus musculus]; 0.000012 mM for 3-(2-bromophenyl)-5-(2-chlorophenyl)-4-methyl-4H-1,2,4-triazole [Mus musculus]; 0.000012 mM for 1-methyl-4-(4-methyl-5-phenyl-4H-1,2,4-triazol-3-yl)-1H-indole [Homo sapiens]; 0.000013 mM for 3-(2,4-dichlorophenyl)-4-methyl-5-(2-nitrophenyl)-4H-1,2,4-triazole [Homo sapiens]; 0.000015 mM for 3-(4-chloro-2-fluorophenyl)-4-methyl-5-[2-(trifluoromethyl)phenyl]-4H-1,2,4-triazole [Homo sapiens]; 0.000015 mM for 4-methyl-3-naphthalen-2-yl-5-[2-(trifluoromethyl)phenyl]-4H-1,2,4-triazole [Mus musculus]; 0.000019 mM for 7-chloro-2-[4-methyl-5-[2-(trifluoromethyl)phenyl]-4H-1,2,4-triazol-3-yl]naphthalen-1-ol [Mus musculus]; 0.00002 mM for 3-(2,4-dichlorophenyl)-5-(2-fluorophenyl)-4-methyl-4H-1,2,4-triazole [Homo sapiens]; 0.00002 mM for 3-(4-chloro-3-methoxynaphthalen-2-yl)-4-methyl-5-[2-(trifluoromethyl)phenyl]-4H-1,2,4-triazole [Mus musculus]; 0.000021 mM for 3,5-bis(2,4-dichlorophenyl)-4-methyl-4H-1,2,4-triazole [Homo sapiens]; 0.000022 mM for 3,5-bis(2-chlorophenyl)-4-methyl-4H-1,2,4-triazole [Mus musculus]; 0.000022 mM for 3-[2,3-bis(trifluoromethyl)phenyl]-4-methyl-5-[2-(trifluoromethyl)phenyl]-4H-1,2,4-triazole [Mus musculus]; 0.000026 mM for 4-methyl-3-naphthalen-2-yl-5-[2-(trifluoromethyl)phenyl]-4H-1,2,4-triazole [Homo sapiens]; 0.000027 mM for 4-methyl-3-phenyl-5-[2-(trifluoromethyl)phenyl]-4H-1,2,4-triazole [Homo sapiens]; 0.000028 mM for 3-[4-[2-(ethylsulfonyl)ethyl]-2-methylphenyl]-4-methyl-5-[2-(trifluoromethyl)phenyl]-4H-1,2,4-triazole [Homo sapiens]; 0.000028 mM for 3-[2-chloro-4-[3-(ethylsulfonyl)propyl]phenyl]-4-methyl-5-[2-(trifluoromethyl)phenyl]-4H-1,2,4-triazole [Homo sapiens]; 0.000032 mM for 3-(2,3-difluorophenyl)-4-methyl-5-[2-(trifluoromethyl)phenyl]-4H-1,2,4-triazole [Homo sapiens]; 0.000034 mM for 3-[4-[3-(ethylsulfonyl)propyl]-2-methylphenyl]-4-methyl-5-[2-(trifluoromethyl)phenyl]-4H-1,2,4-triazole [Homo sapiens]; 0.000038 mM for methyl 2-[5-(2-chlorophenyl)-4-methyl-4H-1,2,4-triazol-3-yl]benzenesulfinate [Homo sapiens]; 0.000042 mM for 3-(2-chloro-4-fluorophenyl)-4-methyl-5-[2-(trifluoromethyl)phenyl]-4H-1,2,4-triazole [Mus musculus]; 0.000043 mM for 3-(2-chlorophenyl)-4-methyl-5-phenyl-4H-1,2,4-triazole [Homo sapiens]; 0.000046 mM for 4-methyl-3-(2-methylnaphthalen-1-yl)-5-[2-(trifluoromethyl)phenyl]-4H-1,2,4-triazole [Mus musculus]; 0.00005 mM for methyl 4-[5-(2-chlorophenyl)-4-methyl-4H-1,2,4-triazol-3-yl]benzenesulfinate [Homo sapiens]; 0.000054 mM for 4-methyl-3-(4-pentylphenyl)-5-phenyl-4H-1,2,4-triazole [Mus musculus]; 0.000068 mM for 3-(4-butylphenyl)-4-methyl-5-phenyl-4H-1,2,4-triazole [Mus musculus]; 0.000071 mM for 3-(2-chloro-4-fluorophenyl)-5-(2-chlorophenyl)-4-methyl-4H-1,2,4-triazole [Mus musculus]; 0.000088 mM for 3-(2-chlorophenyl)-5-[2-fluoro-4-(trifluoromethyl)phenyl]-4-methyl-4H-1,2,4-triazole [Homo sapiens]; 0.000089 mM for 3,5-bis(2,4-dichlorophenyl)-4-methyl-4H-1,2,4-triazole [Mus musculus]; 0.000089 mM for 3-(3,5-dichlorophenyl)-4-methyl-5-[2-(trifluoromethyl)phenyl]-4H-1,2,4-triazole [Homo sapiens]
IC50: 0.000089 mM for 7-chloro-2-[4-methyl-5-[2-(trifluoromethyl)phenyl]-4H-1,2,4-triazol-3-yl]naphthalen-1-ol [Homo sapiens]; 0.00009 mM for 3-(2,4-dichlorophenyl)-4-methyl-5-phenyl-4H-1,2,4-triazole [Homo sapiens]; 0.000091 mM for 1-methyl-4-(4-methyl-5-phenyl-4H-1,2,4-triazol-3-yl)-1H-indole [Mus musculus]; 0.0001 mM for 3-(4-chloro-2-fluorophenyl)-4-methyl-5-[2-(trifluoromethyl)phenyl]-4H-1,2,4-triazole [Mus musculus]; 0.00012 mM for 4-methyl-3-phenyl-5-[2-(trifluoromethyl)phenyl]-4H-1,2,4-triazole [Mus musculus]; 0.00014 mM for 3-(2-chlorophenyl)-5-[2-fluoro-4-(trifluoromethyl)phenyl]-4-methyl-4H-1,2,4-triazole [Mus musculus]; 0.00014 mM for 3-(2,4-dichlorophenyl)-4-methyl-5-(2-nitrophenyl)-4H-1,2,4-triazole [Mus musculus]; 0.00018 mM for 3-(2,4-dichlorophenyl)-5-(2-fluorophenyl)-4-methyl-4H-1,2,4-triazole [Mus musculus]; 0.00019 mM for 3-(2-chlorophenyl)-4-methyl-5-phenyl-4H-1,2,4-triazole [Mus musculus]; 0.0002 mM for 3-(2-chlorophenyl)-5-(3,4-dichlorophenyl)-4-methyl-4H-1,2,4-triazole [Homo sapiens]; 0.00025 mM for 4-methyl-3-(4-pentylphenyl)-5-phenyl-4H-1,2,4-triazole [Homo sapiens]; 0.00026 mM for 3-(2,3-difluorophenyl)-4-methyl-5-[2-(trifluoromethyl)phenyl]-4H-1,2,4-triazole [Mus musculus]; 0.00026 mM for 3-(4-butylphenyl)-4-methyl-5-phenyl-4H-1,2,4-triazole [Homo sapiens]; 0.000346 mM for 1-methyl-5-(4-methyl-5-phenyl-4H-1,2,4-triazol-3-yl)-1H-indole [Mus musculus]; 0.00041 mM for 3-(2-chlorophenyl)-5-(3,4-dichlorophenyl)-4-methyl-4H-1,2,4-triazole [Mus musculus]; 0.00063 mM for 3-(4-chlorophenyl)-5-(2,4-dichlorophenyl)-4-methyl-4H-1,2,4-triazole [Homo sapiens]; 0.00085 mM for 3-(2,4-dichlorophenyl)-4-methyl-5-phenyl-4H-1,2,4-triazole [Mus musculus]; 0.000963 mM for 1-methyl-5-(4-methyl-5-phenyl-4H-1,2,4-triazol-3-yl)-1H-indole [Homo sapiens]; 0.0013 mM for 3-(3,5-dichlorophenyl)-4-methyl-5-[2-(trifluoromethyl)phenyl]-4H-1,2,4-triazole [Mus musculus]; 0.0015 mM for 3-(4-chlorophenyl)-5-(2,4-dichlorophenyl)-4-methyl-4H-1,2,4-triazole [Mus musculus]; 0.0015 mM for methyl 2-[5-(2-chlorophenyl)-4-methyl-4H-1,2,4-triazol-3-yl]benzenesulfinate [Mus musculus]; 0.003 mM for methyl 4-[5-(2-chlorophenyl)-4-methyl-4H-1,2,4-triazol-3-yl]benzenesulfinate [Mus musculus]
Names used: 11beta-HSD1 [Mus musculus, Homo sapiens]; 11beta-hydroxysteroid dehydrogenase type 1 [Mus musculus, Homo sapiens]; HSD1 [Mus musculus, Homo sapiens]

Wang, H.; Ruan, Z.; Li, J.J.; Simpkins, L.M.; Smirk, R.A.; Wu, S.C.; Hutchins, R.D.; Nirschl, D.S.; Van Kirk, K.; Cooper, C.B.; Sutton, J.C.; Ma, Z.; Golla, R.; Seethala, R.; Salyan, M.E.; Nayeem, A.; Krystek, S.R.; Sheriff, S.; Camac, D.M.; Morin, P.E.; Carpenter, B.; Robl, J.A.; Zahler, R.; Gordon, D.A.; Hamann, L.G. Pyridine amides as potent and selective inhibitors of 11beta-hydroxysteroid dehydrogenase type 1 (2008), Bioorg. Med. Chem. Lett., 18, 3168-3172.
Organisms: Homo sapiens
Protein: type I isoform
Substrates and products: 1,2-dehydrocortisone + NADPH -> 1,2-dehydrocortisol + NADP+; cortisone + NADPH + H+ -> cortisol + NADP+
Inhibitors (-): 1-[[6-(4-nitrophenyl)pyridin-2-yl]carbonyl]decahydroquinoline; 2-(2-chlorophenyl)-6-[(3,3-dimethylpiperidin-1-yl)carbonyl]pyridine; 2-(4-chlorophenyl)-6-[(3,3-dimethylpiperidin-1-yl)carbonyl]pyridine; 2-[(3,3-dimethylpiperidin-1-yl)carbonyl]-6-(3-fluoro-4-methylphenyl)pyridine; 2-[(3,3-dimethylpiperidin-1-yl)carbonyl]-6-[4-(trifluoromethoxy)phenyl]pyridine; 2-[[(2,6-dichlorophenyl)thio]methyl]-6-[(4-methylpiperidin-1-yl)carbonyl]pyridine; azonan-1-yl(6-[[(2,6-dichlorophenyl)sulfonyl]methyl]pyridin-2-yl)methanone; [5-[(2,4-dichlorophenoxy)methyl]pyridin-3-yl][(1R,5S)-1,3,3-trimethyl-6-azabicyclo[3.2.1]oct-6-yl]methanone; [5-[(2,4-dichlorophenoxy)methyl]pyridin-3-yl][2-(pyridin-3-yl)piperidin-1-yl]methanone
IC50: 0.0000001 mM for 2-[(3,3-dimethylpiperidin-1-yl)carbonyl]-6-(3-fluoro-4-methylphenyl)pyridine (pH and temperature not specified in the publication); 0.0000011 mM for 2-(4-chlorophenyl)-6-[(3,3-dimethylpiperidin-1-yl)carbonyl]pyridine (pH and temperature not specified in the publication); 0.0000011 mM for 2-[(3,3-dimethylpiperidin-1-yl)carbonyl]-6-[4-(trifluoromethoxy)phenyl]pyridine (pH and temperature not specified in the publication); 0.0000017 mM for [5-[(2,4-dichlorophenoxy)methyl]pyridin-3-yl][(1R,5S)-1,3,3-trimethyl-6-azabicyclo[3.2.1]oct-6-yl]methanone (pH and temperature not specified in the publication); 0.000002 mM for 1-[[6-(4-nitrophenyl)pyridin-2-yl]carbonyl]decahydroquinoline (pH and temperature not specified in the publication); 0.000002 mM for [5-[(2,4-dichlorophenoxy)methyl]pyridin-3-yl][2-(pyridin-3-yl)piperidin-1-yl]methanone (pH and temperature not specified in the publication); 0.0000025 mM for azonan-1-yl(6-[[(2,6-dichlorophenyl)sulfonyl]methyl]pyridin-2-yl)methanone (pH and temperature not specified in the publication); 0.0000029 mM for 2-(2-chlorophenyl)-6-[(3,3-dimethylpiperidin-1-yl)carbonyl]pyridine (pH and temperature not specified in the publication)
Localisation: microsome
Source tissue: HEK-293 cell
Crystal structure: in complex with inhibitor 2-[(3,3-dimethylpiperidin-1-yl)carbonyl]-6-(3-fluoro-4-methylphenyl)pyridine. The carbonyl oxygen of the inhibitor is within hydrogen bonding distance to active site residues S170 and Y183, the inhibitor also forms hydrophobic interactions with the protein

Zhu, Y.; Olson, S.H.; Hermanowski-Vosatka, A.; Mundt, S.; Shah, K.; Springer, M.; Thieringer, R.; Wright, S.; Xiao, J.; Zokian, H.; Balkovec, J.M. 4-Methyl-5-phenyl triazoles as selective inhibitors of 11beta-hydroxysteroid dehydrogenase type I (2008), Bioorg. Med. Chem. Lett., 18, 3405-3411.
Organisms: Homo sapiens, Mus musculus
Protein: type I isoform [Homo sapiens, Mus musculus]
Substrates and products: 1,2-dehydrocortisone + NADPH -> 1,2-dehydrocortisol + NADP+ [Mus musculus, Homo sapiens]; cortisone + NADPH + H+ => cortisol + NADP+ [Mus musculus, Homo sapiens]; cortisone + NADPH + H+ -> cortisol + NADP+ [Homo sapiens]
Cofactors: NADPH [Mus musculus, Homo sapiens]
Inhibitors (-): 1-(3-chloro-4-[5-[1-(4-chlorophenyl)cyclobutyl]-4-methyl-4H-1,2,4-triazol-3-yl]phenyl)-2-methyl-1H-benzimidazole [Homo sapiens, Mus musculus]; 2-(3-chloro-4-[5-[1-(4-chlorophenyl)cyclobutyl]-4-methyl-4H-1,2,4-triazol-3-yl]phenyl)pyridine [Homo sapiens, Mus musculus]; 2-(4-[1-[5-(4-chlorophenyl)-4-methyl-4H-1,2,4-triazol-3-yl]cyclobutyl]phenyl)pyridine [Homo sapiens]; 2-[5-[1-(4-chlorophenyl)cyclobutyl]-4-methyl-4H-1,2,4-triazol-3-yl]phenol [Homo sapiens, Mus musculus]; 3-(1-adamantyl)-6,7,8,9-tetrahydro-5H-[1,2,4]triazolo[4,3-a]azepine [Homo sapiens]; 3-(2-chlorophenyl)-5-[1-(4-chlorophenyl)cyclobutyl]-4-methyl-4H-1,2,4-triazole [Homo sapiens, Mus musculus]; 3-(3-chloro-4-[5-[1-(4-chlorophenyl)cyclobutyl]-4-methyl-4H-1,2,4-triazol-3-yl]phenyl)pyridine [Homo sapiens, Mus musculus]; 3-(3-chlorobiphenyl-4-yl)-5-[1-(4-chlorophenyl)cyclobutyl]-4-methyl-4H-1,2,4-triazole [Homo sapiens, Mus musculus]; 3-(3-chlorophenyl)-5-[1-(4-chlorophenyl)cyclobutyl]-4-methyl-4H-1,2,4-triazole [Homo sapiens, Mus musculus]; 3-(4-benzylphenyl)-5-[1-(4-chlorophenyl)cyclobutyl]-4-methyl-4H-1,2,4-triazole [Homo sapiens, Mus musculus]; 3-(4-chlorophenyl)-4-methyl-5-(1-[4-[2-(trifluoromethyl)-1H-imidazol-1-yl]phenyl]cyclobutyl)-4H-1,2,4-triazole [Homo sapiens]; 3-(4-chlorophenyl)-4-methyl-5-[1-[3'-(methylsulfonyl)biphenyl-4-yl]cyclobutyl]-4H-1,2,4-triazole [Homo sapiens]; 3-(4-chlorophenyl)-5-(1-biphenyl-3-ylcyclobutyl)-4-methyl-4H-1,2,4-triazole [Homo sapiens]; 3-(4-chlorophenyl)-5-[1-(2,4-dichlorophenyl)cyclobutyl]-4-methyl-4H-1,2,4-triazole [Homo sapiens]; 3-(4-chlorophenyl)-5-[1-(3-chlorophenyl)cyclobutyl]-4-methyl-4H-1,2,4-triazole [Homo sapiens]; 3-(4-chlorophenyl)-5-[1-(4-chlorophenyl)cyclobutyl]-4-methyl-4H-1,2,4-triazole [Homo sapiens, Mus musculus]; 3-(4-chlorophenyl)-5-[1-(4-fluorophenyl)cyclobutyl]-4-methyl-4H-1,2,4-triazole [Homo sapiens]; 3-(4-chlorophenyl)-5-[1-[2'-(ethylsulfonyl)biphenyl-4-yl]cyclobutyl]-4-methyl-4H-1,2,4-triazole [Homo sapiens]; 3-(4-chlorophenyl)-5-[1-[3'-(ethylsulfonyl)biphenyl-4-yl]cyclobutyl]-4-methyl-4H-1,2,4-triazole [Homo sapiens]; 3-(4-chlorophenyl)-5-[1-[4-(1H-imidazol-1-yl)phenyl]cyclobutyl]-4-methyl-4H-1,2,4-triazole [Homo sapiens]; 3-(4-tert-butylphenyl)-5-[1-(4-chlorophenyl)cyclobutyl]-4-methyl-4H-1,2,4-triazole [Homo sapiens, Mus musculus]; 3-(4-[1-[5-(4-chlorophenyl)-4-methyl-4H-1,2,4-triazol-3-yl]cyclobutyl]phenyl)pyridine [Homo sapiens]; 3-biphenyl-3-yl-5-[1-(4-chlorophenyl)cyclobutyl]-4-methyl-4H-1,2,4-triazole [Homo sapiens, Mus musculus]; 3-biphenyl-4-yl-5-[1-(4-chlorophenyl)cyclobutyl]-4-methyl-4H-1,2,4-triazole [Homo sapiens, Mus musculus]; 3-tricyclo[3.3.1.13,7]dec-1-yl-6,7,8,9-tetrahydro-5H-[1,2,4]triazolo[4,3-a]azepine (potent and selective inhibitor of 11beta-HSD1) [Homo sapiens, Mus musculus]; 3-[1-(4-chlorophenyl)cyclobutyl]-4-methyl-5-(2-methylphenyl)-4H-1,2,4-triazole [Homo sapiens, Mus musculus]; 3-[1-(4-chlorophenyl)cyclobutyl]-4-methyl-5-(4-phenoxyphenyl)-4H-1,2,4-triazole [Homo sapiens, Mus musculus]; 3-[1-(4-chlorophenyl)cyclobutyl]-4-methyl-5-phenyl-4H-1,2,4-triazole [Homo sapiens, Mus musculus]; 3-[1-(4-chlorophenyl)cyclobutyl]-4-methyl-5-[2-(trifluoromethoxy)phenyl]-4H-1,2,4-triazole [Homo sapiens, Mus musculus]; 3-[1-(4-chlorophenyl)cyclobutyl]-4-methyl-5-[2-(trifluoromethyl)phenyl]-4H-1,2,4-triazole [Homo sapiens, Mus musculus]; 3-[1-(4-chlorophenyl)cyclobutyl]-4-methyl-5-[3-(trifluoromethoxy)phenyl]-4H-1,2,4-triazole [Homo sapiens, Mus musculus]; 3-[1-(4-chlorophenyl)cyclobutyl]-4-methyl-5-[4-(1,3-thiazol-2-yl)phenyl]-4H-1,2,4-triazole [Homo sapiens, Mus musculus]; 3-[1-(4-chlorophenyl)cyclobutyl]-4-methyl-5-[4-(1H-pyrrol-1-yl)phenyl]-4H-1,2,4-triazole [Homo sapiens, Mus musculus]; 3-[1-(4-chlorophenyl)cyclobutyl]-4-methyl-5-[4-(trifluoromethoxy)phenyl]-4H-1,2,4-triazole [Homo sapiens, Mus musculus]; 3-[1-(4-chlorophenyl)cyclobutyl]-4-methyl-5-[4-(trifluoromethyl)phenyl]-4H-1,2,4-triazole [Homo sapiens, Mus musculus]; 3-[1-(4-chlorophenyl)cyclobutyl]-5,6,7,8,9,10-hexahydro[1,2,4]triazolo[4,3-a]azocine (potent inhibitor of 11beta-HSD1) [Homo sapiens, Mus musculus]
Inhibitors (-): 3-[1-(4-chlorophenyl)cyclobutyl]-5-(2,4-dichlorophenyl)-4-methyl-4H-1,2,4-triazole [Homo sapiens, Mus musculus]; 3-[1-(4-chlorophenyl)cyclobutyl]-5-(2-fluorophenyl)-4-methyl-4H-1,2,4-triazole [Homo sapiens, Mus musculus]; 3-[1-(4-chlorophenyl)cyclobutyl]-5-(2-methoxyphenyl)-4-methyl-4H-1,2,4-triazole [Homo sapiens, Mus musculus]; 3-[1-(4-chlorophenyl)cyclobutyl]-5-(3-fluoro-4-methoxyphenyl)-4-methyl-4H-1,2,4-triazole [Homo sapiens, Mus musculus]; 3-[1-(4-chlorophenyl)cyclobutyl]-5-(3-fluorophenyl)-4-methyl-4H-1,2,4-triazole [Homo sapiens, Mus musculus]; 3-[1-(4-chlorophenyl)cyclobutyl]-5-(4'-fluorobiphenyl-4-yl)-4-methyl-4H-1,2,4-triazole [Homo sapiens, Mus musculus]; 3-[1-(4-chlorophenyl)cyclobutyl]-5-(4-fluorophenyl)-4-methyl-4H-1,2,4-triazole [Homo sapiens, Mus musculus]; 3-[1-(4-chlorophenyl)cyclobutyl]-5-(4-iodophenyl)-4-methyl-4H-1,2,4-triazole [Homo sapiens, Mus musculus]; 3-[1-(4-chlorophenyl)cyclobutyl]-5-[2-chloro-4-[2-(trifluoromethyl)-1H-imidazol-1-yl]phenyl]-4-methyl-4H-1,2,4-triazole [Homo sapiens, Mus musculus]; 3-[1-(4-chlorophenyl)cyclobutyl]-5-[4-(1H-imidazol-1-yl)phenyl]-4-methyl-4H-1,2,4-triazole [Homo sapiens, Mus musculus]; 3-[1-(4-chlorophenyl)cyclobutyl]-5-[4-(cyclopropyloxy)phenyl]-4-methyl-4H-1,2,4-triazole [Homo sapiens, Mus musculus]; 3-[1-[5-(4-chlorophenyl)-4-methyl-4H-1,2,4-triazol-3-yl]cyclobutyl]phenol [Homo sapiens]; 3-[2-chloro-4-(1H-imidazol-1-yl)phenyl]-5-[1-(4-chlorophenyl)cyclobutyl]-4-methyl-4H-1,2,4-triazole [Homo sapiens, Mus musculus]; 3-[2-chloro-4-(2,4-dimethyl-1H-imidazol-1-yl)phenyl]-5-[1-(4-chlorophenyl)cyclobutyl]-4-methyl-4H-1,2,4-triazole [Homo sapiens, Mus musculus]; 3-[2-chloro-4-(2-cyclopropyl-4-methyl-1H-imidazol-1-yl)phenyl]-5-[1-(4-chlorophenyl)cyclobutyl]-4-methyl-4H-1,2,4-triazole [Homo sapiens, Mus musculus]; 3-[2-chloro-4-(2-methyl-1H-imidazol-1-yl)phenyl]-5-[1-(4-chlorophenyl)cyclobutyl]-4-methyl-4H-1,2,4-triazole [Homo sapiens, Mus musculus]; 3-[2-chloro-4-[2-(methylsulfanyl)-1H-imidazol-1-yl]phenyl]-5-[1-(4-chlorophenyl)cyclobutyl]-4-methyl-4H-1,2,4-triazole [Homo sapiens, Mus musculus]; 3-[2-chloro-4-[2-(methylsulfonyl)-1H-imidazol-1-yl]phenyl]-5-[1-(4-chlorophenyl)cyclobutyl]-4-methyl-4H-1,2,4-triazole [Homo sapiens, Mus musculus]; 3-[3-chloro-2'-(ethylsulfanyl)biphenyl-4-yl]-5-[1-(4-chlorophenyl)cyclobutyl]-4-methyl-4H-1,2,4-triazole [Homo sapiens, Mus musculus]; 3-[3-chloro-2'-(ethylsulfonyl)biphenyl-4-yl]-5-[1-(4-chlorophenyl)cyclobutyl]-4-methyl-4H-1,2,4-triazole [Homo sapiens, Mus musculus]; 3-[3-chloro-3'-(ethylsulfonyl)biphenyl-4-yl]-5-[1-(4-chlorophenyl)cyclobutyl]-4-methyl-4H-1,2,4-triazole [Homo sapiens, Mus musculus]; 3-[3-chloro-3'-(methylsulfonyl)biphenyl-4-yl]-5-[1-(4-chlorophenyl)cyclobutyl]-4-methyl-4H-1,2,4-triazole [Homo sapiens, Mus musculus]; 3-[3-chloro-4'-(ethylsulfonyl)biphenyl-4-yl]-5-[1-(4-chlorophenyl)cyclobutyl]-4-methyl-4H-1,2,4-triazole [Homo sapiens, Mus musculus]; 3-[3-chloro-4'-(methylsulfonyl)biphenyl-4-yl]-5-[1-(4-chlorophenyl)cyclobutyl]-4-methyl-4H-1,2,4-triazole [Homo sapiens, Mus musculus]; 3-[5-[1-(4-chlorophenyl)cyclobutyl]-4-methyl-4H-1,2,4-triazol-3-yl]phenol [Homo sapiens, Mus musculus]; 4-(3-chloro-4-[5-[1-(4-chlorophenyl)cyclobutyl]-4-methyl-4H-1,2,4-triazol-3-yl]phenyl)pyridine [Homo sapiens, Mus musculus]; 4-(4-[1-[5-(4-chlorophenyl)-4-methyl-4H-1,2,4-triazol-3-yl]cyclobutyl]phenyl)pyridine [Homo sapiens]; 4-methyl-3-phenyl-5-tricyclo[3.3.1.13,7]dec-1-yl-4H-1,2,4-triazole [Homo sapiens, Mus musculus]; 4-[1-[5-(4-chlorophenyl)-4-methyl-4H-1,2,4-triazol-3-yl]cyclobutyl]phenol [Homo sapiens]; 4-[5-[1-(4-chlorophenyl)cyclobutyl]-4-methyl-4H-1,2,4-triazol-3-yl]-2-fluorophenol [Homo sapiens, Mus musculus]; 4-[5-[1-(4-chlorophenyl)cyclobutyl]-4-methyl-4H-1,2,4-triazol-3-yl]phenol [Homo sapiens, Mus musculus]
IC50: 0.00000028 mM for 3-(2-chlorophenyl)-5-[1-(4-chlorophenyl)cyclobutyl]-4-methyl-4H-1,2,4-triazole [Homo sapiens]; 0.00000034 mM for 4-[5-[1-(4-chlorophenyl)cyclobutyl]-4-methyl-4H-1,2,4-triazol-3-yl]phenol [Homo sapiens]; 0.00000096 mM for 3-[1-(4-chlorophenyl)cyclobutyl]-5-[2-chloro-4-[2-(trifluoromethyl)-1H-imidazol-1-yl]phenyl]-4-methyl-4H-1,2,4-triazole [Mus musculus]; 0.00000098 mM for 3-[1-(4-chlorophenyl)cyclobutyl]-5-[2-chloro-4-[2-(trifluoromethyl)-1H-imidazol-1-yl]phenyl]-4-methyl-4H-1,2,4-triazole [Homo sapiens]; 0.00000098 mM for 3-[3-chloro-4'-(ethylsulfonyl)biphenyl-4-yl]-5-[1-(4-chlorophenyl)cyclobutyl]-4-methyl-4H-1,2,4-triazole [Mus musculus]; 0.00000098 mM for 3-[3-chloro-2'-(ethylsulfonyl)biphenyl-4-yl]-5-[1-(4-chlorophenyl)cyclobutyl]-4-methyl-4H-1,2,4-triazole [Homo sapiens]; 0.00000098 mM for 3-[3-chloro-3'-(ethylsulfonyl)biphenyl-4-yl]-5-[1-(4-chlorophenyl)cyclobutyl]-4-methyl-4H-1,2,4-triazole [Mus musculus, Homo sapiens]; 0.00000098 mM for 3-[3-chloro-3'-(methylsulfonyl)biphenyl-4-yl]-5-[1-(4-chlorophenyl)cyclobutyl]-4-methyl-4H-1,2,4-triazole [Mus musculus, Homo sapiens]; 0.000001 mM for 3-[5-[1-(4-chlorophenyl)cyclobutyl]-4-methyl-4H-1,2,4-triazol-3-yl]phenol [Homo sapiens]; 0.000001 mM for 3-(3-chlorophenyl)-5-[1-(4-chlorophenyl)cyclobutyl]-4-methyl-4H-1,2,4-triazole [Homo sapiens]; 0.000001 mM for 3-[1-(4-chlorophenyl)cyclobutyl]-5-(2,4-dichlorophenyl)-4-methyl-4H-1,2,4-triazole [Homo sapiens]; 0.000001 mM for 3-(3-chloro-4-[5-[1-(4-chlorophenyl)cyclobutyl]-4-methyl-4H-1,2,4-triazol-3-yl]phenyl)pyridine [Homo sapiens]; 0.000001 mM for 4-(3-chloro-4-[5-[1-(4-chlorophenyl)cyclobutyl]-4-methyl-4H-1,2,4-triazol-3-yl]phenyl)pyridine [Homo sapiens]; 0.000001 mM for 2-(3-chloro-4-[5-[1-(4-chlorophenyl)cyclobutyl]-4-methyl-4H-1,2,4-triazol-3-yl]phenyl)pyridine [Homo sapiens]; 0.000001 mM for 3-[2-chloro-4-(1H-imidazol-1-yl)phenyl]-5-[1-(4-chlorophenyl)cyclobutyl]-4-methyl-4H-1,2,4-triazole [Homo sapiens]; 0.0000012 mM for 3-[3-chloro-2'-(ethylsulfonyl)biphenyl-4-yl]-5-[1-(4-chlorophenyl)cyclobutyl]-4-methyl-4H-1,2,4-triazole [Mus musculus]; 0.0000012 mM for 3-[3-chloro-4'-(methylsulfonyl)biphenyl-4-yl]-5-[1-(4-chlorophenyl)cyclobutyl]-4-methyl-4H-1,2,4-triazole [Mus musculus]; 0.0000013 mM for 3-[1-(4-chlorophenyl)cyclobutyl]-5,6,7,8,9,10-hexahydro[1,2,4]triazolo[4,3-a]azocine [Homo sapiens]; 0.0000013 mM for 3-(3-chloro-4-[5-[1-(4-chlorophenyl)cyclobutyl]-4-methyl-4H-1,2,4-triazol-3-yl]phenyl)pyridine [Mus musculus]; 0.0000014 mM for 2-(3-chloro-4-[5-[1-(4-chlorophenyl)cyclobutyl]-4-methyl-4H-1,2,4-triazol-3-yl]phenyl)pyridine [Mus musculus]; 0.0000015 mM for 3-[1-(4-chlorophenyl)cyclobutyl]-5-(4-fluorophenyl)-4-methyl-4H-1,2,4-triazole [Homo sapiens]; 0.0000017 mM for 3-[1-(4-chlorophenyl)cyclobutyl]-4-methyl-5-phenyl-4H-1,2,4-triazole [Homo sapiens]; 0.0000017 mM for 3-[3-chloro-4'-(methylsulfonyl)biphenyl-4-yl]-5-[1-(4-chlorophenyl)cyclobutyl]-4-methyl-4H-1,2,4-triazole [Homo sapiens]; 0.0000018 mM for 2-[5-[1-(4-chlorophenyl)cyclobutyl]-4-methyl-4H-1,2,4-triazol-3-yl]phenol [Homo sapiens]; 0.0000018 mM for 3-(4-tert-butylphenyl)-5-[1-(4-chlorophenyl)cyclobutyl]-4-methyl-4H-1,2,4-triazole [Mus musculus]; 0.000002 mM for 3-[1-(4-chlorophenyl)cyclobutyl]-5-(2-fluorophenyl)-4-methyl-4H-1,2,4-triazole [Homo sapiens]; 0.000002 mM for 3-[1-(4-chlorophenyl)cyclobutyl]-4-methyl-5-[2-(trifluoromethyl)phenyl]-4H-1,2,4-triazole [Homo sapiens]; 0.000002 mM for 4-[5-[1-(4-chlorophenyl)cyclobutyl]-4-methyl-4H-1,2,4-triazol-3-yl]-2-fluorophenol [Homo sapiens]; 0.000002 mM for 4-(3-chloro-4-[5-[1-(4-chlorophenyl)cyclobutyl]-4-methyl-4H-1,2,4-triazol-3-yl]phenyl)pyridine [Mus musculus]; 0.0000021 mM for 3-[3-chloro-4'-(ethylsulfonyl)biphenyl-4-yl]-5-[1-(4-chlorophenyl)cyclobutyl]-4-methyl-4H-1,2,4-triazole [Homo sapiens]; 0.0000022 mM for 3-[1-(4-chlorophenyl)cyclobutyl]-4-methyl-5-[3-(trifluoromethoxy)phenyl]-4H-1,2,4-triazole [Homo sapiens]; 0.0000022 mM for 3-[1-(4-chlorophenyl)cyclobutyl]-5-(3-fluorophenyl)-4-methyl-4H-1,2,4-triazole [Homo sapiens]
IC50: 0.0000022 mM for 3-[1-(4-chlorophenyl)cyclobutyl]-5-[4-(cyclopropyloxy)phenyl]-4-methyl-4H-1,2,4-triazole [Mus musculus, Homo sapiens]; 0.0000023 mM for 3-[1-(4-chlorophenyl)cyclobutyl]-4-methyl-5-[2-(trifluoromethoxy)phenyl]-4H-1,2,4-triazole [Homo sapiens]; 0.0000026 mM for 3-[2-chloro-4-(2-methyl-1H-imidazol-1-yl)phenyl]-5-[1-(4-chlorophenyl)cyclobutyl]-4-methyl-4H-1,2,4-triazole [Homo sapiens]; 0.0000027 mM for 3-(4-chlorophenyl)-5-[1-(4-chlorophenyl)cyclobutyl]-4-methyl-4H-1,2,4-triazole [Homo sapiens]; 0.0000027 mM for 3-[1-(4-chlorophenyl)cyclobutyl]-5-(2-methoxyphenyl)-4-methyl-4H-1,2,4-triazole [Homo sapiens]; 0.0000028 mM for 3-[2-chloro-4-(1H-imidazol-1-yl)phenyl]-5-[1-(4-chlorophenyl)cyclobutyl]-4-methyl-4H-1,2,4-triazole [Mus musculus]; 0.000003 mM for 3-[1-(4-chlorophenyl)cyclobutyl]-5-(3-fluoro-4-methoxyphenyl)-4-methyl-4H-1,2,4-triazole [Homo sapiens]; 0.000003 mM for 3-[1-(4-chlorophenyl)cyclobutyl]-4-methyl-5-[4-(1H-pyrrol-1-yl)phenyl]-4H-1,2,4-triazole [Homo sapiens]; 0.0000031 mM for 3-[1-(4-chlorophenyl)cyclobutyl]-4-methyl-5-[4-(1,3-thiazol-2-yl)phenyl]-4H-1,2,4-triazole [Mus musculus]; 0.0000035 mM for 3-(2-chlorophenyl)-5-[1-(4-chlorophenyl)cyclobutyl]-4-methyl-4H-1,2,4-triazole [Mus musculus]; 0.0000035 mM for 3-[1-(4-chlorophenyl)cyclobutyl]-5-[4-(1H-imidazol-1-yl)phenyl]-4-methyl-4H-1,2,4-triazole [Homo sapiens]; 0.0000037 mM for 3-[1-(4-chlorophenyl)cyclobutyl]-4-methyl-5-(4-phenoxyphenyl)-4H-1,2,4-triazole [Mus musculus]; 0.0000038 mM for 3-[1-(4-chlorophenyl)cyclobutyl]-5-(4-iodophenyl)-4-methyl-4H-1,2,4-triazole [Homo sapiens]; 0.0000039 mM for 3-[2-chloro-4-[2-(methylsulfanyl)-1H-imidazol-1-yl]phenyl]-5-[1-(4-chlorophenyl)cyclobutyl]-4-methyl-4H-1,2,4-triazole [Mus musculus, Homo sapiens]; 0.000004 mM for 3-[1-(4-chlorophenyl)cyclobutyl]-4-methyl-5-[2-(trifluoromethyl)phenyl]-4H-1,2,4-triazole [Mus musculus]; 0.000004 mM for 3-biphenyl-4-yl-5-[1-(4-chlorophenyl)cyclobutyl]-4-methyl-4H-1,2,4-triazole [Mus musculus]; 0.0000041 mM for 3-[1-(4-chlorophenyl)cyclobutyl]-4-methyl-5-[2-(trifluoromethoxy)phenyl]-4H-1,2,4-triazole [Mus musculus]; 0.0000043 mM for 3-biphenyl-3-yl-5-[1-(4-chlorophenyl)cyclobutyl]-4-methyl-4H-1,2,4-triazole [Homo sapiens]; 0.0000047 mM for 3-[3-chloro-2'-(ethylsulfanyl)biphenyl-4-yl]-5-[1-(4-chlorophenyl)cyclobutyl]-4-methyl-4H-1,2,4-triazole [Mus musculus]; 0.000005 mM for 3-[1-(4-chlorophenyl)cyclobutyl]-4-methyl-5-(2-methylphenyl)-4H-1,2,4-triazole [Homo sapiens]; 0.0000054 mM for 3-[1-(4-chlorophenyl)cyclobutyl]-4-methyl-5-[4-(1H-pyrrol-1-yl)phenyl]-4H-1,2,4-triazole [Mus musculus]; 0.000006 mM for 3-[2-chloro-4-(2-cyclopropyl-4-methyl-1H-imidazol-1-yl)phenyl]-5-[1-(4-chlorophenyl)cyclobutyl]-4-methyl-4H-1,2,4-triazole [Mus musculus]; 0.0000069 mM for 3-[1-(4-chlorophenyl)cyclobutyl]-4-methyl-5-[4-(trifluoromethoxy)phenyl]-4H-1,2,4-triazole [Mus musculus]; 0.0000069 mM for 3-[2-chloro-4-(2,4-dimethyl-1H-imidazol-1-yl)phenyl]-5-[1-(4-chlorophenyl)cyclobutyl]-4-methyl-4H-1,2,4-triazole [Homo sapiens]; 0.0000072 mM for 3-[2-chloro-4-(2,4-dimethyl-1H-imidazol-1-yl)phenyl]-5-[1-(4-chlorophenyl)cyclobutyl]-4-methyl-4H-1,2,4-triazole [Mus musculus]; 0.0000078 mM for 3-tricyclo[3.3.1.13,7]dec-1-yl-6,7,8,9-tetrahydro-5H-[1,2,4]triazolo[4,3-a]azepine [Homo sapiens]; 0.0000078 mM for 3-[1-(4-chlorophenyl)cyclobutyl]-5-(2-methoxyphenyl)-4-methyl-4H-1,2,4-triazole [Mus musculus]; 0.0000082 mM for 3-[1-(4-chlorophenyl)cyclobutyl]-5-(4-iodophenyl)-4-methyl-4H-1,2,4-triazole [Mus musculus]; 0.0000091 mM for 3-[1-(4-chlorophenyl)cyclobutyl]-5-(4'-fluorobiphenyl-4-yl)-4-methyl-4H-1,2,4-triazole [Mus musculus]; 0.0000093 mM for 3-[1-(4-chlorophenyl)cyclobutyl]-4-methyl-5-[4-(trifluoromethyl)phenyl]-4H-1,2,4-triazole [Homo sapiens]; 0.0000094 mM for 3-[2-chloro-4-[2-(methylsulfonyl)-1H-imidazol-1-yl]phenyl]-5-[1-(4-chlorophenyl)cyclobutyl]-4-methyl-4H-1,2,4-triazole [Mus musculus]; 0.0000096 mM for 3-[2-chloro-4-(2-methyl-1H-imidazol-1-yl)phenyl]-5-[1-(4-chlorophenyl)cyclobutyl]-4-methyl-4H-1,2,4-triazole [Mus musculus]
IC50: 0.0000098 mM for 3-[2-chloro-4-(2-cyclopropyl-4-methyl-1H-imidazol-1-yl)phenyl]-5-[1-(4-chlorophenyl)cyclobutyl]-4-methyl-4H-1,2,4-triazole [Homo sapiens]; 0.000011 mM for 3-biphenyl-4-yl-5-[1-(4-chlorophenyl)cyclobutyl]-4-methyl-4H-1,2,4-triazole [Homo sapiens]; 0.000011 mM for 3-[1-(4-chlorophenyl)cyclobutyl]-5-(4'-fluorobiphenyl-4-yl)-4-methyl-4H-1,2,4-triazole [Homo sapiens]; 0.000011 mM for 3-[3-chloro-2'-(ethylsulfanyl)biphenyl-4-yl]-5-[1-(4-chlorophenyl)cyclobutyl]-4-methyl-4H-1,2,4-triazole [Homo sapiens]; 0.000012 mM for 1-(3-chloro-4-[5-[1-(4-chlorophenyl)cyclobutyl]-4-methyl-4H-1,2,4-triazol-3-yl]phenyl)-2-methyl-1H-benzimidazole [Homo sapiens]; 0.000013 mM for 3-[1-(4-chlorophenyl)cyclobutyl]-4-methyl-5-[4-(trifluoromethoxy)phenyl]-4H-1,2,4-triazole [Homo sapiens]; 0.000013 mM for 3-[1-(4-chlorophenyl)cyclobutyl]-5-(2,4-dichlorophenyl)-4-methyl-4H-1,2,4-triazole [Mus musculus]; 0.0000135 mM for 3-[1-(4-chlorophenyl)cyclobutyl]-5,6,7,8,9,10-hexahydro[1,2,4]triazolo[4,3-a]azocine [Mus musculus]; 0.000014 mM for 3-(4-tert-butylphenyl)-5-[1-(4-chlorophenyl)cyclobutyl]-4-methyl-4H-1,2,4-triazole [Homo sapiens]; 0.000014 mM for 3-[2-chloro-4-[2-(methylsulfonyl)-1H-imidazol-1-yl]phenyl]-5-[1-(4-chlorophenyl)cyclobutyl]-4-methyl-4H-1,2,4-triazole [Homo sapiens]; 0.000017 mM for 2-[5-[1-(4-chlorophenyl)cyclobutyl]-4-methyl-4H-1,2,4-triazol-3-yl]phenol [Mus musculus]; 0.000018 mM for 3-(4-benzylphenyl)-5-[1-(4-chlorophenyl)cyclobutyl]-4-methyl-4H-1,2,4-triazole [Mus musculus]; 0.000019 mM for 4-[5-[1-(4-chlorophenyl)cyclobutyl]-4-methyl-4H-1,2,4-triazol-3-yl]phenol [Mus musculus]; 0.000019 mM for 3-[5-[1-(4-chlorophenyl)cyclobutyl]-4-methyl-4H-1,2,4-triazol-3-yl]phenol [Mus musculus]; 0.000021 mM for 3-[1-(4-chlorophenyl)cyclobutyl]-5-(2-fluorophenyl)-4-methyl-4H-1,2,4-triazole [Mus musculus]; 0.000021 mM for 3-[1-(4-chlorophenyl)cyclobutyl]-4-methyl-5-(2-methylphenyl)-4H-1,2,4-triazole [Mus musculus]; 0.000026 mM for 3-[1-(4-chlorophenyl)cyclobutyl]-4-methyl-5-[4-(trifluoromethyl)phenyl]-4H-1,2,4-triazole [Mus musculus]; 0.000026 mM for 3-[1-(4-chlorophenyl)cyclobutyl]-4-methyl-5-(4-phenoxyphenyl)-4H-1,2,4-triazole [Homo sapiens]; 0.000034 mM for 3-(3-chlorophenyl)-5-[1-(4-chlorophenyl)cyclobutyl]-4-methyl-4H-1,2,4-triazole [Mus musculus]; 0.000036 mM for 3-[1-(4-chlorophenyl)cyclobutyl]-4-methyl-5-[3-(trifluoromethoxy)phenyl]-4H-1,2,4-triazole [Mus musculus]; 0.000037 mM for 4-methyl-3-phenyl-5-tricyclo[3.3.1.13,7]dec-1-yl-4H-1,2,4-triazole [Homo sapiens]; 0.000042 mM for 3-[1-(4-chlorophenyl)cyclobutyl]-5-(3-fluoro-4-methoxyphenyl)-4-methyl-4H-1,2,4-triazole [Mus musculus]; 0.000043 mM for 3-(4-chlorophenyl)-5-[1-(4-chlorophenyl)cyclobutyl]-4-methyl-4H-1,2,4-triazole [Mus musculus]; 0.000044 mM for 3-[1-(4-chlorophenyl)cyclobutyl]-4-methyl-5-[4-(1,3-thiazol-2-yl)phenyl]-4H-1,2,4-triazole [Homo sapiens]; 0.000046 mM for 3-[1-(4-chlorophenyl)cyclobutyl]-5-[4-(1H-imidazol-1-yl)phenyl]-4-methyl-4H-1,2,4-triazole [Mus musculus]; 0.000052 mM for 3-[1-(4-chlorophenyl)cyclobutyl]-4-methyl-5-phenyl-4H-1,2,4-triazole [Mus musculus]; 0.000056 mM for 3-biphenyl-3-yl-5-[1-(4-chlorophenyl)cyclobutyl]-4-methyl-4H-1,2,4-triazole [Mus musculus]; 0.000057 mM for 1-(3-chloro-4-[5-[1-(4-chlorophenyl)cyclobutyl]-4-methyl-4H-1,2,4-triazol-3-yl]phenyl)-2-methyl-1H-benzimidazole [Mus musculus]; 0.000061 mM for 4-[5-[1-(4-chlorophenyl)cyclobutyl]-4-methyl-4H-1,2,4-triazol-3-yl]-2-fluorophenol [Mus musculus]; 0.000068 mM for 3-(4-benzylphenyl)-5-[1-(4-chlorophenyl)cyclobutyl]-4-methyl-4H-1,2,4-triazole [Homo sapiens]; 0.000098 mM for 3-tricyclo[3.3.1.13,7]dec-1-yl-6,7,8,9-tetrahydro-5H-[1,2,4]triazolo[4,3-a]azepine [Mus musculus]; 0.000101 mM for 3-[1-(4-chlorophenyl)cyclobutyl]-5-(4-fluorophenyl)-4-methyl-4H-1,2,4-triazole [Mus musculus]; 0.000109 mM for 4-methyl-3-phenyl-5-tricyclo[3.3.1.13,7]dec-1-yl-4H-1,2,4-triazole [Mus musculus]; 0.000163 mM for 3-[1-(4-chlorophenyl)cyclobutyl]-5-(3-fluorophenyl)-4-methyl-4H-1,2,4-triazole [Mus musculus]
Localisation: endoplasmic reticulum [Mus musculus, Homo sapiens]
Names used: 11beta-HSD1 [Mus musculus, Homo sapiens]; 11beta-hydroxysteroid dehydrogenase type I [Mus musculus, Homo sapiens]